SYNPO
Organism: Homo sapiens
Identifier: Q8N3V7
Protein name: Synaptopodin

Regulation collected from pathway and interaction resources:
AR (Androgen receptor) regulates transcription of SYNPO [HTRIdb; PMID 20610535]
EGR4 (Early growth response protein 4) induces transcription of SYNPO [Pavlidis2021; PMID 25411851]
Binding partners, no direction known: MAGI1 [HPRD, KEGG, LMPID, Lit-BM-17; PMID 12042308]; YWHAG [SPIKE; PMID 20936779]; YWHAZ [SPIKE; PMID 20936779]

Intercellular roles and location: intracellular, tight junction